ELKs (ELK sub-family of the Ets TFs)
Signalling relations curated in SPIKE. Organism: Homo sapiens.

Family with members: ELK4, ELK3, ELK1
Member of: TCF (complex)